USP9X (Homo sapiens): relations recorded in PhosphoSitePlus

USP9X has its phosphorylation controlled by CDK1 [PMID 16964243, 18452278, 18669648, 18691976, 19413330, 19664994 and 15 more].